(2S,3S)-2-hydroxybutane-1,2,3-tricarboxylate (cpd24620) in ModelSEED biochemistry

formula C7H7O7, charge -3, mass 206.0; SMILES C[C@H](C(=O)[O-])C(O)(CC(=O)[O-])C(=O)[O-]; InChIKey YNOXCRMFGMSKIJ-NFNCENRGSA-K

Synonyms: (1S,2S)-2-hydroxy-1-methylpropane-1,2,3-tricarboxylate; (2S,3S)-2-methylcitrate; (2S,3S)-2-methylcitric acid; 3-C-carboxylato-2,4-dideoxy-4-methyl-D-erythro-pentarate

MetaCyc CPD-622; ChEBI 58853

Formed in:
- H2O + Oxaloacetate + Propionyl-CoA <=> CoA + H+ + (2S,3S)-2-hydroxybutane-1,2,3-tricarboxylate (rxn17392, EC 2.3.3.5)
Consumed in:
- (2S,3S)-2-hydroxybutane-1,2,3-tricarboxylate <=> H2O + cis-2-Methylaconitate (rxn17391, EC 4.2.1.79)
- (2S,3S)-2-hydroxybutane-1,2,3-tricarboxylate <=> H2O + 2-methyl-trans-aconitate (rxn25279, EC 4.2.1.117)
- (2S,3S)-2-hydroxybutane-1,2,3-tricarboxylate + G6195-MONOMER <=> MONOMER0-2421 (rxn28662)